Compound: Anagyrine
KEGG compound C10750

Properties
* Formula: C15H20N2O
* Exact mass: 244.1576
* Mol weight: 244.33

Classification
* Phytochemical compounds > Alkaloids > Alkaloids derived from lysine > Quinolizidine alkaloids

Cross-references
* CAS: 486-89-5
* PubChem: 12933
* KNApSAcK: C00002207
* NIKKAJI: J92.903D
